Hexaprenyl pyrophosphate synthase, mitochondrial (COQ1, UniProt P18900)

Organism: Saccharomyces cerevisiae S288C
EC: 2.5.1.-

Reactions catalysed
Farnesyl pyrophosphate + 3 Isopentenyl pyrophosphate => All-trans-hexaprenyl diphosphate + 3 Pyrophosphate

Function
Assembly of polyisoprenoid side chains. The polyprenyl synthase of coenzyme Q biosynthesis catalyzes the formation from isopentenyl diphosphate of all trans-polyprenyl pyrophosphates generally ranging in length of between 6 and 10 isoprene units depending on the species.